Organism: Paraburkholderia phymatum (strain DSM 17167 / CIP 108236 / LMG 21445 / STM815) (Burkholderia phymatum)

Sub-pathway: menaquinol from 1,4-dihydroxy-2-naphthoate
Step 2 of 2: Ubiquinone/menaquinone biosynthesis C-methyltransferase UbiE, gene ubiE (Bphy_0374), UniProt B2JCU8, EC 2.1.1.163, 2.1.1.201
  a 2-demethylmenaquinol + S-adenosyl-L-methionine = a menaquinol + S-adenosyl-L-homocysteine + H(+) [RHEA:42640]
  a 2-methoxy-6-(all-trans-polyprenyl)benzene-1,4-diol + S-adenosyl-L-methionine = a 5-methoxy-2-methyl-3-(all-trans-polyprenyl)benzene-1,4-diol + S-adenosyl-L-homocysteine + H(+) [RHEA:28286]
  Function: Methyltransferase required for the conversion of demethylmenaquinol (DMKH2) to menaquinol (MKH2) and the conversion of 2-polyprenyl-6-methoxy-1,4-benzoquinol (DDMQH2) to 2-polyprenyl-3-methyl-6-methoxy-1,4-benzoquinol (DMQH2).
  Evidence for the pathway: by sequence model

Pathway: menaquinone biosynthesis (quinol/quinone metabolism) in Paraburkholderia phymatum (strain DSM 17167 / CIP 108236 / LMG 21445 / STM815) (Burkholderia phymatum).
